TGFB signaling
Cutting the brakes on hematopoietic regeneration by blocking TGFβ to limit chemotherapy-induced myelosuppression. Fabienne Brenet, et al. Mol Cell Oncol. 2015 Jul-Sep;2(3):e978703. PMC4905289, Figure 2

Schematic of TGFβ signaling. Transforming growth factor β (TGFβ) is synthesized in a latent form that is incapable of interacting with receptors. After secretion and activation, TGFβ interacts with Tgfbr2 and Tgfbr1, initiating serine phosphorylation and activation of Tgfbr1. Tgfbr1 then phosphorylates receptor activated Smads (R-Smads) such as Smad2 and Smad3. Phosphorylated R-Smads can then hetero-oligomerize with co-Smads (e.g., Smad4) and translocate to the nucleus where they interact with cofactors to induce transcription. Signaling wanes as a result of adaptation that tracks with the nuclear localization of Smad4. TGFβ receptor function can be modulated by accessory receptors such as Tgfbr3 and Endoglin and through interactions with modulators such as Cripto. The RNA binding protein Msi2 helps control Tgfbr1 mRNA and TGFβ pathway signaling.

Possible Homo sapiens genes, matched automatically to the figure's text: MSI2, SMAD4, TGFBR2, TGFBR3, HSPA5, CRIPTO
